Reaction: NADH (MNXM10) + 2 H(+) (MNXM1) + (25R)-3alpha,7alpha,12alpha-trihydroxy-5beta-cholestan-26-oate (MNXM730275) = 3alpha,7alpha,12alpha-trihydroxy-5beta-cholestan-27-al (MNXM867) + NAD(+) (MNXM8) + H2O (WATER)
Mass and charge balanced.
Compounds:
- NADH (MNXM10; chebi:57945), C21H27N7O14P2, charge -2, SMILES NC(=O)C1=CN([C@@H]2O[C@H](COP(=O)([O-])OP(=O)([O-])OC[C@H]3O[C@@H](N4C=NC5=C4N=CN=C5N)[C@H](O)[C@@H]3O)[C@@H](O)[C@H]2O)C=CC1
- H(+) (MNXM1; mnx:PROTON), H, charge 1, SMILES [H+]
- (25R)-3alpha,7alpha,12alpha-trihydroxy-5beta-cholestan-26-oate (MNXM730275; chebi:58734), C27H45O5, charge -1, SMILES C[C@H](CCC[C@@H](C)[C@H]1CC[C@H]2[C@@H]3[C@H](O)C[C@@H]4C[C@H](O)CC[C@]4(C)[C@H]3C[C@H](O)[C@]12C)C(=O)[O-]
- 3alpha,7alpha,12alpha-trihydroxy-5beta-cholestan-27-al (MNXM867; biggM:CE4872), C27H46O4, charge 0, SMILES CC(C=O)CCC[C@@H](C)[C@H]1CCC2C3C(C[C@@H](O)[C@@]21C)C1(C)CC[C@H](O)CC1C[C@@H]3O
- NAD(+) (MNXM8; chebi:57540), C21H26N7O14P2, charge -1, SMILES NC(=O)C1=CC=C[N+]([C@@H]2O[C@H](COP(=O)([O-])OP(=O)([O-])OC[C@H]3O[C@@H](N4C=NC5=C4N=CN=C5N)[C@H](O)[C@@H]3O)[C@@H](O)[C@H]2O)=C1
- H2O (WATER; mnx:WATER), H2O, charge 0, SMILES [H]O[H]

The same reaction in each source database:
- BiGG: H2O H2O + Nicotinamide adenine dinucleotide + 3alpha,7alpha,12alpha-trihydroxy-5beta-cholestan-27-al = 2 H+ + Nicotinamide adenine dinucleotide - reduced + 3alpha,7alpha,12alpha-Trihydroxy-5beta-cholestanoate

Names: Aldehyde Dehydrogenase (NAD+)

Source identifiers: BiGG RE3346C, BiGG RE3346M
MetaNetX MNXR162514
